Select G-protein coupled receptors modulate agonist-induced signaling via a ROCK, LIMK and Beta-arrestin 1 pathway
Select G-protein coupled receptors modulate agonist-induced signaling via a ROCK, LIMK and β-arrestin 1 pathway. Nitish Mittal, et al. Cell Rep. ;5(4):10.1016/j.celrep.2013.10.015. PMC3870884, Fig. 7

A. β-arr1+/+: In neurons containing β-arr1, the δOR agonist, SNC80, binds with δORs and activates ROCK. As β-arr1 is associated with LIMK and one of the phosphatases, possibly SSL, within the trans-Golgi network (TGN), this activates cofilin to enhance actin filament severing and turnover and regulate δOR release to the cell membrane. B. β-arr1−/−. Without the inhibitory control of β-arr1, LIMK phosphorylates and inactivates cofilin. This leaves stable actin ‘tracks’ in place to allow unregulated but agonist-dependent δOR release to the plasma membrane in an agonist-dependent manner. C. Y27632. Preventing ROCK phosphorylation of LIMK by applying Y27632 prevents δOR activation of the pathway and agonist-induced release of δORs to the cell membrane.

Possible Homo sapiens genes, matched automatically to the figure's text: TG, ROCK2, LIMK1, ROCK1
